MNXR135185: Glutathione:protein-disulfide oxidoreductase

Reaction: glutathione disulfide (MNXM1371191) + insulin dithiol (MNXM18682) = 2 glutathione (MNXM490899) + insulin (human) (MNXM6293)
Not balanced or not checked.
Compounds:
- glutathione disulfide (MNXM1371191; chebi:58297), C20H30N6O12S2, charge -2, SMILES [NH3+][C@@H](CCC(=O)N[C@@H](CSSC[C@H](NC(=O)CC[C@H]([NH3+])C(=O)[O-])C(=O)NCC(=O)[O-])C(=O)NCC(=O)[O-])C(=O)[O-]
- insulin dithiol (MNXM18682; chebi:5932)
- glutathione (MNXM490899; chebi:57925), C10H16N3O6S, charge -1, SMILES [NH3+][C@@H](CCC(=O)N[C@@H](CS)C(=O)NCC(=O)[O-])C(=O)[O-]
- insulin (human) (MNXM6293; chebi:5931), C257H383N65O77S6, charge 0, SMILES CC[C@H](C)[C@H](NC(=O)CN)C(=O)N[C@H](C(=O)N[C@@H](CCC(=O)O)C(=O)N[C@@H](CCC(N)=O)C(=O)N[C@H]1CSSC[C@@H]2NC(=O)[C@H]([C@@H](C)CC)NC(=O)[C@H](CO)NC(=O)[C@H]([C@@H](C)O)NC(=O)[C@H](CSSCC(NC(=O)[C@H](CC(C)C)NC(=O)[C@H](CC3=CNC=N3)NC(=O)[C@H](CCC(N)=O)NC(=O)[C@H](CC(N)=O)NC(=O)[C@@H](NC(=O)[C@@H](N)CC3=CC=CC=C3)C(C)C)C(=O)NCC(=O)NC(CO)C(=O)NC(CC3=CNC=N3)C(=O)NC(CC(C)C)C(=O)NC(C(C)C)C(=O)NC(CCC(=O)O)C(=O)NC(C)C(=O)NC(CC(C)C)C(=O)NC(CC3=CC=C(O)C=C3)C(=O)NC(CC(C)C)C(=O)NC(C(C)C)C(=O)NC(C(=O)NCC(=O)N[C@@H](CCC(=O)O)C(=O)N[C@@H](CCCNC(=N)N)C(=O)NCC(=O)N[C@@H](CC3=CC=CC=C3)C(=O)N[C@@H](CC3=CC=CC=C3)C(=O)N[C@@H](CC3=CC=C(O)C=C3)C(=O)N[C@H](C(=O)N3CCC[C@H]3C(=O)N[C@@H](CCCCN)C(=O)N[C@H](C(=O)O)[C@@H](C)O)[C@@H](C)O)CSSCC(C(=O)N[C@@H](CC(N)=O)C(=O)O)NC(=O)C(CC3=CC=C(O)C=C3)NC(=O)C(CC(N)=O)NC(=O)C(CCC(=O)O)NC(=O)C(CC(C)C)NC(=O)C(CCC(N)=O)NC(=O)C(CC3=CC=C(O)C=C3)NC(=O)C(CC(C)C)NC(=O)C(CO)NC2=O)NC1=O)C(C)C
EC numbers: 1.8.4.2 (protein-disulfide reductase (glutathione))

The same reaction in each source database:
- ModelSEED rxn06256 (Glutathione:protein-disulfide oxidoreductase): 2 GSH + Insulin = Oxidized glutathione + Insulin dithiol
